RPL12P18 (Homo sapiens): relations recorded in Comparative Toxicogenomics Database

RPL12P18 is affected by temozolomide [PMID 31758290].